Regulation of p38-alpha and p38-beta
Source: NCI Pathway Interaction Database, through Pathway Commons. Organism: Homo sapiens.
Genes (27): BLK, CCM2, CDC42, DUSP1, DUSP10, DUSP16, DUSP8, FGR, FYN, HCK, LYN, MAP2K3, MAP3K3, MAPK11, MAPK14, PAK1, PAK2, PAK3, PRKG1, RAC1, RALA, RALB, RIPK1, SRC, TAB1, TRAF6, YES1
Small molecules (4): 17beta-estradiol; 3',5'-cyclic GMP; GTP; sphingosine 1-phosphate
The pairs below are inferred automatically from reactions and complexes. Any citations are for those, not for the pair itself.

Binary relations derived from the pathway's reactions:
GTP affects MAPK11 [PMID 7592586, 8636072, 8798750, 9169478, 9362518, 10066828 and 13 more]; MAPK14 [PMID 7592586, 7693711, 7839144, 7914033, 7997261, 8622669 and 35 more].
3',5'-cyclic GMP affects MAPK14, PRKG1.
17beta-estradiol affects MAPK11 [PMID 8622669, 9790884, 11704645, 14724572, 17535799, 22314386 and 2 more].
sphingosine 1-phosphate affects MAPK14 [PMID 7592586, 7693711, 7839144, 7914033, 7997261, 8622669 and 17 more].
Each of BLK, HCK, RALA, RALB, YES1 changes the state of MAPK11, MAPK14 [PMID 12110590].
FGR changes the state of MAPK11 [PMID 12110590]; MAPK14 [PMID 10754332, 10759852, 12110590, 17307333, 17339487, 18174464].
FYN changes the state of MAPK11 [PMID 9393975, 10744763, 12110590, 14724572, 15686620]; MAPK14 [PMID 9393975, 10744763, 12110590, 14724572, 15686620, 15735648 and 1 more].
LYN changes the state of MAPK11 [PMID 12110590].
MAP2K3 changes the state of MAPK14 [PMID 7535770, 7592586, 7693711, 7839144, 7914033, 7997261 and 397 more].
SRC changes the state of MAPK11, MAPK14 [PMID 9393975, 10744763, 12110590, 14724572, 15686620].
Each of CCM2, PAK1, PAK3, RAC1, TRAF6 controls phosphorylation of MAPK11, MAPK14 [PMID 7592586, 8636072, 8798750, 9169478, 9362518, 10066828 and 12 more].
Each of CDC42, PAK2 controls phosphorylation of MAPK11, MAPK14 [PMID 7592586, 8636072, 8798750, 9169478, 9362518, 9393975 and 16 more].
DUSP8 controls phosphorylation of MAPK11, MAPK14 [PMID 8910287].
Each of LYN, RIPK1 controls phosphorylation of MAPK14 [PMID 7592586, 7693711, 7839144, 7914033, 7997261, 8622669 and 17 more].
MAP2K3 controls phosphorylation of MAPK11 [PMID 7535770, 7592586, 8622669, 8636072, 8798750, 9169478 and 28 more]; MAPK14 [PMID 7535770, 7592586, 7693711, 7839144, 7914033, 7997261 and 397 more].
MAP3K3 controls phosphorylation of MAPK11 [PMID 7592586, 8636072, 8798750, 9169478, 9362518, 10066828 and 12 more]; MAPK14 [PMID 7592586, 7693711, 7839144, 7914033, 7997261, 8622669 and 34 more].
Found in complexes with one another: CCM2, MAP2K3, MAP3K3, RAC1 [PMID 16037064].
Found in complexes with one another: PAK1, RAC1.
Found in complexes with one another: PAK2, RAC1.
Found in complexes with one another: PAK3, RAC1.
Found in complexes with one another: MAP3K3, RIPK1.
Found in complexes with one another: MAP3K3, TRAF6.
Found in complexes with one another: DUSP1, MAPK14.
Found in complexes with one another: DUSP10, MAPK14.
Found in complexes with one another: DUSP16, MAPK14.
Found in complexes with one another: MAPK14, PRKG1.
Found in complexes with one another: MAPK14, TAB1.
Found in complexes with one another: CDC42, PAK1 [PMID 11804587, 19465939].
Found in complexes with one another: CDC42, PAK2.
Found in complexes with one another: CDC42, PAK3.
Found in complexes with one another: DUSP1, MAPK11.
Found in complexes with one another: DUSP10, MAPK11.
Found in complexes with one another: DUSP16, MAPK11.